Reaction: H2O + O2 + Histone H3-[monomethyl]K4-[acetyl]K9 <-> H2O2 + Formaldehyde + Histone H3-K4-[acetyl]K9 (SABIO-RK)

Homo sapiens: With 2-oxoglutarate as one donor, and incorporation of one atom of oxygen into each donor (EC 1.14.11), KDM1A (O60341). Source: Human histone demethylase LSD1 reads the histone code (PMID 16223729).
  O2 + Histone H3-[monomethyl]K4-[acetyl]K9 + H2O => Histone H3-K4-[acetyl]K9 + Formaldehyde + H2O2; cofactor FAD